MNXR193684: reaction in the MetaNetX namespace

Reaction: dTDP-beta-L-rhamnose (MNXM1106112) + alpha-D-Glcl-(1->4)-beta-D-Gal-(1->3)-alpha-D-GalNAc-diphospho-ditrans,octacis-undecaprenol (MNXM1132741) = alpha-L-Rha-(1->4)-alpha-D-Glc-(1->4)-beta-D-Gal-(1->3)-GalNAc-PP-Und (MNXM1132742) + dTDP (MNXM152) + H(+) (MNXM1)
Mass and charge balanced.
Compounds:
- dTDP-beta-L-rhamnose (MNXM1106112; chebi:57510), C16H24N2O15P2, charge -2, SMILES CC1=CN([C@H]2C[C@H](O)[C@@H](COP(=O)([O-])OP(=O)([O-])O[C@H]3O[C@@H](C)[C@H](O)[C@@H](O)[C@H]3O)O2)C(=O)NC1=O
- alpha-D-Glcl-(1->4)-beta-D-Gal-(1->3)-alpha-D-GalNAc-diphospho-ditrans,octacis-undecaprenol (MNXM1132741; metacycM:CPD-24105), C75H123NO22P2, charge -2, SMILES CC(=O)N[C@H]1[C@@H](OP(=O)([O-])OP(=O)([O-])OC/C=C(/C)CC/C=C(/C)CC/C=C(/C)CC/C=C(/C)CC/C=C(/C)CC/C=C(/C)CC/C=C(/C)CC/C=C(/C)CC/C=C(\C)CC/C=C(\C)CCC=C(C)C)O[C@H](CO)[C@H](O)[C@@H]1O[C@@H]1O[C@H](CO)[C@H](O[C@H]2O[C@H](CO)[C@@H](O)[C@H](O)[C@H]2O)[C@H](O)[C@H]1O
- alpha-L-Rha-(1->4)-alpha-D-Glc-(1->4)-beta-D-Gal-(1->3)-GalNAc-PP-Und (MNXM1132742; metacycM:CPD-24106), C81H133NO26P2, charge -2, SMILES CC(=O)N[C@H]1[C@@H](OP(=O)([O-])OP(=O)([O-])OC/C=C(/C)CC/C=C(/C)CC/C=C(/C)CC/C=C(/C)CC/C=C(/C)CC/C=C(/C)CC/C=C(/C)CC/C=C(/C)CC/C=C(\C)CC/C=C(\C)CCC=C(C)C)O[C@H](CO)[C@H](O)[C@@H]1O[C@@H]1O[C@H](CO)[C@H](O[C@H]2O[C@H](CO)[C@@H](O[C@@H]3O[C@@H](C)[C@H](O)[C@@H](O)[C@H]3O)[C@H](O)[C@H]2O)[C@H](O)[C@H]1O
- dTDP (MNXM152; chebi:58369), C10H13N2O11P2, charge -3, SMILES CC1=CN([C@H]2C[C@H](O)[C@@H](COP(=O)([O-])OP(=O)([O-])[O-])O2)C(=O)NC1=O
- H(+) (MNXM1; mnx:PROTON), H, charge 1, SMILES [H+]
EC numbers: 2.4.1

The same reaction in each source database:
- MetaCyc RXN-22131: dTDP-beta-L-rhamnose + alpha-D-Glcl-(1->4)-beta-D-Gal-(1->3)-alpha-D-GalNAc-diphospho-ditrans,octacis-undecaprenol => alpha-L-Rha-(1->4)-alpha-D-Glc-(1->4)-beta-D-Gal-(1->3)-GalNAc-PP-Und + dTDP + H+
